COMT mutation
KEGG variant 1312v1, Homo sapiens
Type: Loss of function
Gene: COMT  catechol O-methyltransferase isoform MB-COMT

## Variations
* mutations; OmimVar: 116790

## Networks
* Neuroactive ligand signaling (nt06544)

## Diseases
* Schizophrenia (H01649)

## References
* Bray NJ et al. A haplotype implicated in schizophrenia susceptibility is associated with reduced COMT expression in human brain. Am J Hum Genet 73:152-61 (2003) PMID:12802784
